A biosynthetic gene cluster
Organism: Phialomyces arenicola (NCBI taxon 168477)
Biosynthetic class: NRPS, Type I
Locus: MN518690.1, positions 1-66625
Annotation: completeness unknown, quality questionable.

Genes, in cluster order
- htyD (QIW91870.1): HtyD
- htyC (QIW91871.1): HtyC
- htyB (QIW91872.1): HtyB. domain order Aminotran_4
- htyA (QIW91873.1): HtyA. predicted role: biosynthetic, additional; domains HMGL-like
- oxy2 (QIW91874.1): OXY2. predicted role: biosynthetic, additional; domains 2OG-FeII_Oxy
- oxy3 (QIW91875.1): OXY3. predicted role: biosynthetic, additional; domains 2OG-FeII_Oxy
- trt (QIW91876.1): TRT. predicted role: transport
- nrps (QIW91877.1): NRPS. predicted role: biosynthetic; domain order PP-binding - Condensation_DCL - AMP-binding - PCP - Condensation_DCL - AMP-binding - PCP - Condensation_DCL - AMP-binding - PCP - Condensation_DCL - AMP-binding - PCP - Condensation_DCL - AMP-binding - PCP - Condensation_DCL - AMP-binding - PCP - Condensation_DCL
- oxy1 (QIW91878.1): OXY1. predicted role: biosynthetic, additional; domains 2OG-FeII_Oxy
- p450-2 (QIW91879.1): P450-2. predicted role: biosynthetic, additional; domains p450
- ligase (QIW91880.1): Ligase. predicted role: biosynthetic, additional; domain order AMP-binding
- hyd (QIW91881.1): HYD. predicted role: biosynthetic, additional; domain order Thioesterase
- hyp (QIW91882.1): HYP
- oxy4 (QIW91883.1): OXY4. predicted role: biosynthetic, additional; domains 2OG-FeII_Oxy
- p450-1 (QIW91884.1): P450-1. predicted role: biosynthetic, additional; domains p450

References: PMID 32239586, doi:10.1111/1462-2920.15004

This cluster makes acrophiarin (MIBiG BGC0002543).

Compounds
- acrophiarin: SMILES CCCCCCCCCCCCCC(=O)N[C@H]1C[C@@H](O)[C@@H](O)NC(=O)[C@@H]2[C@@H](O)[C@@H](C)CN2C(=O)[C@H]([C@H](O)CC(N)=O)NC(=O)[C@H]([C@H](O)[C@@H](O)C2=CC=C(O)C=C2)NC(=O)[C@@H]2C[C@@H](O)CN2C(=O)[C@H]([C@@H](C)O)NC1=O; bioactivity: antifungal; database ids npatlas:NPA033491